Regulated operon: yfiBC
Species: Bacillus subtilis 168
Database: DBTBS 4.1

Genes
Genes Synonyms Direction Genome position Function COG ID
yfiB
+ 893239..894960

 
yfiC
+ 895619..897433 COG1132V

Operon evidence: Northern blotting
Reference: BSORF
Comments: Northern blotting results in BSORF suggest the existence of an internal promoter downstream of yfiB.

Promoters

No Data

Terminator

Terminator sequence Absolute position Position from stop codon Free energy [kcal/mol] Downstream of
AAATAGACCTTTGTCCTGCACAGAGGTCTTTTTTTGTTACAGT
     >>>>>>>>>     <<<<<<<<<
897433..897455
0..22
-13.5
yfiC
